Organism: Hydrogenobaculum sp. (strain Y04AAS1)

Member: Bifunctional protein FolD, gene folD (HY04AAS1_0893), UniProt B4U8W9, EC 1.5.1.5, 3.5.4.9
  (6R)-5,10-methylene-5,6,7,8-tetrahydrofolate + NADP(+) = (6R)-5,10-methenyltetrahydrofolate + NADPH [RHEA:22812]
  (6R)-5,10-methenyltetrahydrofolate + H2O = (6R)-10-formyltetrahydrofolate + H(+) [RHEA:23700]
  Function: Catalyzes the oxidation of 5,10-methylenetetrahydrofolate to 5,10-methenyltetrahydrofolate and then the hydrolysis of 5,10-methenyltetrahydrofolate to 10-formyltetrahydrofolate.
  Evidence for the pathway: by sequence model
Member: Serine hydroxymethyltransferase, gene glyA (HY04AAS1_0499), UniProt B4U7S5, EC 2.1.2.1
  (6R)-5,10-methylene-5,6,7,8-tetrahydrofolate + glycine + H2O = (6S)-5,6,7,8-tetrahydrofolate + L-serine [RHEA:15481]
  Cofactors: pyridoxal 5'-phosphate
  Location: Cytoplasm
  Evidence for the pathway: by sequence model

Pathway: tetrahydrofolate interconversion (one-carbon metabolism) in Hydrogenobaculum sp. (strain Y04AAS1).
